Rbo-P-Teichoic-aureus-peptidoglycan (cpd36441) in ModelSEED biochemistry

formula C100H171N19O71P5R, charge -4; SMILES *C[C@H](OC(=O)[C@@H](C)[NH3+])[C@H](O)[C@@H](COP(=O)([O-])OC[C@H](O)[C@H](O)[C@@H](COP(=O)([O-])OC[C@@H](O)COP(=O)([O-])OC[C@@H](O)COP(=O)([O-])O[C@H]1[C@H](O)[C@H](NC(C)=O)[C@H](OC2[C@@H](CO)O[C@H](OP(=O)([O-])OC[C@H]3O[C@H](O)[C@H](NC(C)=O)[C@@H](O[C@H](C)C(=O)N[C@@H](C)C(=O)N[C@H](CCC(=O)N[C@@H](CCCCNC(=O)CNC(=O)CNC(=O)CNC(=O)CNC(=O)C[NH3+])C(=O)N[C@H](C)C(=O)N[C@H](C)C(=O)[O-])C(N)=O)[C@@H]3O[C@@H]3O[C@H](CO)[C@@H](O)[C@H](O)[C@H]3NC(C)=O)[C@H](NC(C)=O)[C@H]2O)O[C@@H]1CO)O[C@H]1O[C@H](CO)[C@@H](O)[C@H](O)[C@H]1NC(C)=O)O[C@@H]1O[C@H](CO)[C@@H](O)[C@H](O)[C@H]1NC(C)=O

Synonyms: [(4-D-Ala)-(2-GlcNAc)-Rib-ol-P]n-Gro-P-Gro-P-beta-D-ManNAc-(1->4)-alpha-D-GlcNAc-P-peptidoglycan; a peptidoglycan-wall teichoic acid complex (S. aureus)

MetaCyc Rbo-P-Teichoic-aureus-peptidoglycan

Formed in:
- H2O + GlcNAc-(1->4)-MurNAc(oyl-L-Ala-gamma-D-Glu-L-Lys-(Gly)5-D-Ala-D-Ala)-diphosphoundecaprenol + CPD-19305 <=> 2 H+ + Bactoprenyl diphosphate + di-trans,poly-cis-Undecaprenyl phosphate + Rbo-P-Teichoic-aureus-peptidoglycan (rxn47076)
Consumed in:
- H2O + Rbo-P-Teichoic-aureus-peptidoglycan <=> H+ + D-Alanine + CPD-19304 (rxn44899, EC 3.1.1.103)